A KEGG ortholog group

[Pathways]
- Amyotrophic lateral sclerosis (map05014)
- Pathways of neurodegeneration - multiple diseases (map05022)

[Diseases]
- Charcot-Marie-Tooth disease (H00264)

[Functional classification]
- KEGG Orthology (KO) > Brite Hierarchies > Protein families: metabolism > Protein phosphatases and associated proteins
- KEGG Orthology (KO) > Brite Hierarchies > Protein families: signaling and cellular processes > Cytoskeleton proteins
- Protein phosphatases and associated proteins > Protein serine/threonine phosphatases > Phosphoprotein phosphatases (PPPs) > Protein phosphatase-1 > PP1-interacting proteins (PIPs)
- Cytoskeleton proteins > Eukaryotic cytoskeleton proteins > Intermediate filaments > Intermediate filaments > Type IV

This ortholog is neurofilament light polypeptide.
KEGG ortholog K04572
Symbol: NEFL, NF-L

[Genes in model organisms]
- Homo sapiens (human): NEFL
- Mus musculus (house mouse): Nefl
- Rattus norvegicus (rat): Nefl
- Danio rerio (zebrafish): neff1, neff2, neflb, nefla

[References]
- Perez-Olle R et al. Effects of Charcot-Marie-Tooth-linked mutations of the neurofilament light subunit on intermediate filament formation. J Cell Sci 115:4937-46 (2002) doi:10.1242/jcs.00148
